MNXR143395: Sink thglu

Reaction: tetrahydropteroyltri-L-glutamate (MNXM1103841) [side 1] = tetrahydropteroyltri-L-glutamate (MNXM1103841) [side 2]
Mass and charge balanced. Transport between compartments.
Compounds:
- tetrahydropteroyltri-L-glutamate (MNXM1103841; chebi:58140), C29H33N9O12, charge -4, SMILES NC1=NC2=C(N[C@@H](CNC3=CC=C(C(=O)N[C@@H](CCC(=O)N[C@@H](CCC(=O)N[C@@H](CCC(=O)[O-])C(=O)[O-])C(=O)[O-])C(=O)[O-])C=C3)CN2)C(=O)N1

The same reaction in each source database:
- BiGG SK_thglu_c (Sink thglu): Tetrahydropteroyltri L glutamate C24H34N8O12 [model boundary] = Tetrahydropteroyltri L glutamate C24H34N8O12 [cytosol]
